OptFlux repository model iCyj826: Steroid hormone biosynthesis
Organism: an organism that the file does not name
1 reaction and 3 genes.
The model file names no subsystems; reactions are grouped by the subsystem or pathway that their identifiers have in BiGG, VMH, KEGG or MetaCyc, so a group may be only a fragment of its pathway.

- H2O + Estrone 3-sulfate -> H+ + Sulfate + Estrone in the cytosol. Estrone 3-sulfate sulfohydrolase (EC 3.1.6.1), encoded by Cyan7822_0281 or Cyan7822_2504 or Cyan7822_5918.

Genes: Cyan7822_0281, Cyan7822_2504, Cyan7822_5918